Transcription factor: THRA (thyroid hormone receptor alpha)
Species: Homo sapiens
Database: CollecTRI
Content: signed transcription factor to target gene interactions collected from curated and text-mined resources

Activated targets (9):
- OXTR (oxytocin receptor): ExTRI, GEREDB; PMID 11694763
- E2F1 (E2F transcription factor 1): ExTRI, NTNU curated, TFactS; PMID 12511608
- NTRK2 (neurotrophic receptor tyrosine kinase 2): GEREDB; PMID 8134111
- PENK (proenkephalin): ExTRI, GEREDB; PMID 11578528
- TRH (thyrotropin releasing hormone): ExTRI, GEREDB; PMID 12089358, 1480171, 1822398, 9837866
- OXT (oxytocin/neurophysin I prepropeptide): SIGNOR; PMID 6153132
- FN1 (fibronectin 1): GEREDB; PMID 15525600
- SLC6A1 (solute carrier family 6 member 1): GEREDB; PMID 17761765
- MGP (matrix Gla protein): GEREDB; PMID 16100044

Repressed targets (15):
- ABCA1 (ATP binding cassette subfamily A member 1): ExTRI, NTNU curated; PMID 14769039
- CA2 (carbonic anhydrase 2): ExTRI, GEREDB; PMID 11314012, 11889044, 1682217, 2126201, 7916146, 9857194
- CGA (glycoprotein hormones, alpha polypeptide): DoRothEA-A, ExTRI, GEREDB, HTRI, NTNU curated, TRRUST; PMID 20352046, 9709914
- ESR1 (estrogen receptor 1): ExTRI, GEREDB; PMID 11578528, 11687272
- GH1 (growth hormone 1): ExTRI, NTNU curated; PMID 12878587, 1584227, 2033067, 21997736, 3313046, 3466175, 3475698, 8392063, 8469235, 8663468, 9259323
- HOXD1 (homeobox D1): GEREDB; PMID 7851655
- KCNQ4 (potassium voltage-gated channel subfamily Q member 4): ExTRI, NTNU curated; PMID 16803873
- MMP1 (matrix metallopeptidase 1): ExTRI, GEREDB; PMID 1682056
- NOX1 (NADPH oxidase 1): GEREDB; PMID 20414976
- PCNA (proliferating cell nuclear antigen): GEREDB; PMID 20414976
- PDE3A (phosphodiesterase 3A): GEREDB; PMID 7947384
- RARB (retinoic acid receptor beta): GEREDB; PMID 9482102
- SERPINC1 (serpin family C member 1): TRRUST; PMID 8910619
- SLC4A1 (solute carrier family 4 member 1 (Diego blood group)): GEREDB; PMID 2830979
- THRB (thyroid hormone receptor beta): GEREDB; PMID 17761769, 1782215

Targets with no sign in the literature, counted as activated by default (61):
- CNOT2 (CCR4-NOT transcription complex subunit 2): ExTRI; PMID 16712523
- MYH6 (myosin heavy chain 6): ExTRI; PMID 11731612, 15737621, 9111345
- ABCD2 (ATP binding cassette subfamily D member 2): GEREDB; PMID 18834645
- BCO1 (beta-carotene oxygenase 1): ExTRI; PMID 23327966
- ANGPTL3 (angiopoietin like 3): ExTRI; PMID 16505486
- ELP1 (elongator acetyltransferase complex subunit 1): ExTRI; PMID 9016793
- CTNNB1 (catenin beta 1): ExTRI, GEREDB, NTNU curated; PMID 16581794
- ABCB1 (ATP binding cassette subfamily B member 1): ExTRI; PMID 18395509
- PCK1 (phosphoenolpyruvate carboxykinase 1): ExTRI; PMID 17456789
- B3GNT9 (UDP-GlcNAc:betaGal beta-1,3-N-acetylglucosaminyltransferase 9): ExTRI; PMID 1339272
- ILF3 (interleukin enhancer binding factor 3): ExTRI; PMID 22382325
- CHRNA3 (cholinergic receptor nicotinic alpha 3 subunit): ExTRI; PMID 9681492
- RPS14 (ribosomal protein S14): ExTRI; PMID 8319560
- KCNE1 (potassium voltage-gated channel subfamily E regulatory subunit 1): ExTRI; PMID 19832729
- PKD2 (polycystin 2, transient receptor potential cation channel): ExTRI; PMID 10965896, 15585599
- THRSP (thyroid hormone responsive): ExTRI; PMID 21529443, 2158623
- UCP1 (uncoupling protein 1): ExTRI; PMID 9529258
- TSHB (thyroid stimulating hormone subunit beta): ExTRI; PMID 1335239, 20838640, 22570333, 7999028
- PKD1 (polycystin 1, transient receptor potential channel interacting): ExTRI; PMID 11120670, 15291740
- MAT1A (methionine adenosyltransferase 1A): ExTRI; PMID 20146079
- GCG (glucagon): ExTRI; PMID 12845557
- MED25 (mediator complex subunit 25): ExTRI; PMID 17641689
- PPP2CA (protein phosphatase 2 catalytic subunit alpha): ExTRI; PMID 22892567
- ZNHIT3 (zinc finger HIT-type containing 3): ExTRI; PMID 11916906
- KCND3 (potassium voltage-gated channel subfamily D member 3): ExTRI; PMID 19171649
- SRA1 (steroid receptor RNA activator 1): ExTRI; PMID 12034878
- CD44 (CD44 molecule (IN blood group)): ExTRI; PMID 15701601
- THRA (thyroid hormone receptor alpha): ExTRI; PMID 12218053, 1682056, 2909514
- SCN5A (sodium voltage-gated channel alpha subunit 5): ExTRI; PMID 8223573
- PPARGC1A (PPARG coactivator 1 alpha): ExTRI, NTNU curated; PMID 18336995
- SFRP2 (secreted frizzled related protein 2): GEREDB; PMID 19001373
- NR3C1 (nuclear receptor subfamily 3 group C member 1): GEREDB; PMID 17129617
- MIR17 (microRNA 17): ExTRI; PMID 23912452
- KDR (kinase insert domain receptor): ExTRI, NTNU curated; PMID 18006642
- SAP30 (Sin3A associated protein 30): ExTRI; PMID 9702189
- ISX (intestine specific homeobox): ExTRI; PMID 11416151
- RB1 (RB transcriptional corepressor 1): ExTRI; PMID 12668276
- PRL (prolactin): ExTRI, GEREDB; PMID 2903439, 9259323
- GTF2B (general transcription factor IIB): ExTRI; PMID 9858609
- CYP3A4 (cytochrome P450 family 3 subfamily A member 4): ExTRI; PMID 12130689
- CYP27B1 (cytochrome P450 family 27 subfamily B member 1): NTNU curated; PMID 23307792
- POR (cytochrome p450 oxidoreductase): HTRI; PMID 21393444
- HLA-DRB1 (major histocompatibility complex, class II, DR beta 1): ExTRI; PMID 8299553
- CD40 (CD40 molecule): ExTRI; PMID 12034878, 12218053
- RXRB (retinoid X receptor beta): NTNU curated; PMID 8294402
- MMP12 (matrix metallopeptidase 12): ExTRI; PMID 8469235
- RARA (retinoic acid receptor alpha): ExTRI; PMID 1682056
- MT-ND3 (mitochondrially encoded NADH dehydrogenase 3): ExTRI; PMID 7763274
- KCNIP2 (potassium voltage-gated channel interacting protein 2): ExTRI; PMID 19171649
- EGFR (epidermal growth factor receptor): ExTRI; PMID 1584225, 8393457
- SRC (SRC proto-oncogene, non-receptor tyrosine kinase): ExTRI; PMID 12034878
- CYP26A1 (cytochrome P450 family 26 subfamily A member 1): ExTRI; PMID 12719467
- TKT (transketolase): ExTRI; PMID 11314012
- UCP3 (uncoupling protein 3): ExTRI; PMID 15496137
- SCD (stearoyl-CoA desaturase): ExTRI; PMID 23221600
- PCP2 (Purkinje cell protein 2): TFactS
- MYH7 (myosin heavy chain 7): ExTRI; PMID 11731612
- SLC2A4 (solute carrier family 2 member 4): ExTRI; PMID 11718554, 18957617, 9048629
- HLA-DQB1 (major histocompatibility complex, class II, DQ beta 1): ExTRI; PMID 2909514
- CDX1 (caudal type homeobox 1): ExTRI; PMID 11416151
- LARGE1 (LARGE xylosyl- and glucuronyltransferase 1): ExTRI; PMID 12218053
